MNXR159087: reaction in the MetaNetX namespace

Reaction: 5 glycine (MNXM29) + Undecaprenyl-diphospho-N-acetylmuramoyl-L-alanyl-D-glutamyl-meso-2,6-diaminopimeloyl-D-alanyl-D-alanine (MNXM732761) = undecaprenyldiphospho-N-acetyl-(N-acetyl-D-glucosaminyl)muramoyl-L-alanyl-D-glutaminyl-meso-2,6-diaminopimeloyl-D-alanyl-D-alanine (MNXM88508)
Not balanced or not checked.

The same reaction in each source database:
- BiGG LADMA6: Undecaprenyl-diphospho-N-acetylmuramoyl-(N-acetylglucosamine)-L-alanyl-D-glutaminyl-meso-2,6-diaminopimeloyl-D-alanyl-D-alanine = 5 Glycine + Undecaprenyl-diphospho-N-acetylmuramoyl-L-alanyl-D-glutamyl-meso-2,6-diaminopimeloyl-D-alanyl-D-alanine
